# Phenyl salicylate
KEGG compound C14163

Properties:
  Formula: C13H10O3
  Exact mass: 214.0630
  Mol weight: 214.22

Classification:
  Anatomical Therapeutic Chemical (ATC) classification > G GENITO URINARY SYSTEM AND SEX HORMONES > G04 UROLOGICALS > G04B UROLOGICALS > G04BX Other urologicals > G04BX12 Phenyl salicylate
  Risk category of Japanese OTC drugs > Designated second-class OTC drugs > Inorganic and organic chemicals > Phenyl salicylate
  Risk category of Japanese OTC drugs > Second-class OTC drugs > Inorganic and organic chemicals > Phenyl salicylate
  Risk category of Japanese OTC drugs > Third-class OTC drugs > Inorganic and organic chemicals > Phenyl salicylate (external use only)

Comment:
  ATC code: G04BX12

Cross-references:
  CAS: 118-55-8
  PubChem: 7846975
  NIKKAJI: J5.300G
